Biosynthesis of 12-, 14- and 16-membered macrolides

ModelSEED model template for fungi. Each reaction is followed by the functional roles that bring it into a model.

O2 + Abomacetin <=> H2O + Erythromycin E (rxn03808; gapfilling)
S-Adenosyl-homocysteine + H+ + Abomacetin <=> S-Adenosyl-L-methionine + Erythromycin C (rxn03809; conditional)
Erythromycin C + dTDP-L-megosamine <=> H+ + dTDP + Megalomicin A (rxn04367; gapfilling)
H+ + dTDP + 3-O-Mycarosylerythronolide B <=> dTDP-beta-L-mycarose + Erythronolide B (rxn03819; conditional)
dTDP-beta-L-mycarose + Demethyllactenocin <=> H+ + dTDP + Demethylmacrocin (rxn14324; gapfilling)
S-Adenosyl-L-methionine + Demethylmacrocin <=> S-Adenosyl-homocysteine + H+ + Macrocin (rxn02052; conditional)
S-Adenosyl-L-methionine + Macrocin <=> S-Adenosyl-homocysteine + H+ + Tylosin (rxn02051; conditional)
3-O-Mycarosylerythronolide B + dTDP-alpha-D-desosamine <=> H+ + dTDP + Erythromycin D (rxn03820; conditional)
dTDP-D-mycaminose + Tylactone <=> H+ + dTDP + 5-O-beta-D-Mycaminosyltylactone (rxn04311; conditional)
dTDP-6-deoxy-D-allose + 5-O-beta-D-Mycaminosyltylonolide <=> H+ + dTDP + Demethyllactenocin (rxn04312; conditional)
dTDP-L-mycarose + Demethyllactenocin <=> H+ + dTDP + Demethylmacrocin (rxn04313; conditional)
dTDP-L-olivose + Oleandolide <=> H+ + dTDP + L-Olivosyl-oleandolide (rxn04316; gapfilling)
S-Adenosyl-L-methionine + L-Olivosyl-oleandolide <=> S-Adenosyl-homocysteine + H+ + L-Oleandrosyl-oleandolide (rxn04317; conditional)
dTDP-D-desosamine + L-Oleandrosyl-oleandolide <=> H+ + dTDP + Romicil (rxn04318; gapfilling)
dTDP-L-oleandrose + Avermectin B2a aglycone <=> H+ + dTDP + Avermectin B2a monosaccharide (rxn04345; conditional)
dTDP-L-oleandrose + Avermectin B2a monosaccharide <=> H+ + dTDP + Avermectin B2a (rxn04346; conditional)
dTDP-L-oleandrose + Avermectin A2a aglycone <=> H+ + dTDP + Avermectin A2a monosaccharide (rxn04347; conditional)
dTDP-L-oleandrose + Avermectin A2a monosaccharide <=> H+ + dTDP + Avermectin A2a (rxn04348; conditional)
dTDP-L-oleandrose + Avermectin B1a aglycone <=> H+ + dTDP + Avermectin B1a monosaccharide (rxn04349; conditional)
dTDP-L-oleandrose + Avermectin B1a monosaccharide <=> H+ + dTDP + Avermectin B1a (rxn04350; conditional)
dTDP-L-oleandrose + Avermectin A1a aglycone <=> H+ + dTDP + Avermectin A1a monosaccharide (rxn04351; conditional)
dTDP-L-oleandrose + Avermectin A1a monosaccharide <=> H+ + dTDP + Avermectin A1a (rxn04352; conditional)
dTDP-L-oleandrose + Avermectin B2b aglycone <=> H+ + dTDP + Avermectin B2b monosaccharide (rxn04353; conditional)
dTDP-L-oleandrose + Avermectin B2b monosaccharide <=> H+ + dTDP + Avermectin B2b (rxn04354; conditional)
dTDP-L-oleandrose + Avermectin A2b aglycone <=> H+ + dTDP + Avermectin A2b monosaccharide (rxn04355; conditional)
dTDP-L-oleandrose + Avermectin A2b monosaccharide <=> H+ + dTDP + Avermectin A2b (rxn04356; conditional)
dTDP-L-oleandrose + Avermectin B1b aglycone <=> H+ + dTDP + Avermectin B1b monosaccharide (rxn04357; conditional)
dTDP-L-oleandrose + Avermectin B1b monosaccharide <=> H+ + dTDP + Avermectin B1b (rxn04358; conditional)
dTDP-L-oleandrose + Avermectin A1b aglycone <=> H+ + dTDP + Avermectin A1b monosaccharide (rxn04359; conditional)
dTDP-L-oleandrose + Avermectin A1b monosaccharide <=> H+ + dTDP + Avermectin A1b (rxn04360; conditional)
S-Adenosyl-homocysteine + H+ + Erythromycin B <=> S-Adenosyl-L-methionine + Erythromycin D (rxn03821; conditional)
dTDP-D-desosamine + 10-Deoxymethynolide <=> H+ + dTDP + YC-17 (rxn04321; conditional)
NADPH + O2 + H+ + YC-17 <=> H2O + NADP + Neomethymycin (rxn04323; conditional)
dTDP-D-desosamine + Narbonolide <=> H+ + dTDP + Narbomycin (rxn04322; conditional)
NADPH + O2 + H+ + Narbomycin <=> H2O + NADP + Pikromycin (rxn04325; conditional)
NADPH + H+ + 5-Oxoavermectin ''2a'' aglycone <=> NADP + Avermectin B2a aglycone (rxn04333; gapfilling)
S-Adenosyl-L-methionine + Avermectin B2a aglycone <=> S-Adenosyl-homocysteine + H+ + Avermectin A2a aglycone (rxn04337; conditional)
NADPH + H+ + 5-Oxoavermectin ''1a'' aglycone <=> NADP + Avermectin B1a aglycone (rxn04334; gapfilling)
S-Adenosyl-L-methionine + Avermectin B1a aglycone <=> S-Adenosyl-homocysteine + H+ + Avermectin A1a aglycone (rxn04338; conditional)
NADPH + H+ + 5-Oxoavermectin ''2b'' aglycone <=> NADP + Avermectin B2b aglycone (rxn04335; gapfilling)
S-Adenosyl-L-methionine + Avermectin B2b aglycone <=> S-Adenosyl-homocysteine + H+ + Avermectin A2b aglycone (rxn04339; conditional)
NADPH + H+ + 5-Oxoavermectin ''1b'' aglycone <=> NADP + Avermectin B1b aglycone (rxn04336; gapfilling)
S-Adenosyl-L-methionine + Avermectin B1b aglycone <=> S-Adenosyl-homocysteine + H+ + Avermectin A1b aglycone (rxn04340; conditional)
NADPH + O2 + H+ + YC-17 <=> H2O + NADP + Methymycin (rxn04324; conditional)